Vldlr (MGI:MGI:98935)
Organism: Mus musculus
Type: Gene Ontology causal activity model

Annotated activities:
- Vldlr acts causally upstream of or within positive regulation of protein kinase activity [PMID 12526740]
- Vldlr has protein binding; input Dab1 [PMID 15249135]
Other statements:
- CNS neuron (sensu Vertebrata)
- Vldlr (located in membrane) [PMID 15082773]
- Vldlr (part of signaling receptor complex) [PMID 23382219]